MNXR204904: reaction in the MetaNetX namespace

Reaction: D-galactosyl-N-acylsphingosine [side 1] = D-galactosyl-N-acylsphingosine [side 2]
Mass and charge balanced. Transport between compartments.
Compounds:
- D-galactosyl-N-acylsphingosine (MNXM1560611; vmhM:galside_hs), C40H77NO8, charge 0, SMILES CCCCCCCCCCCCC/C=C/C(O)C(CO[C@@H]1O[C@H](CO)[C@H](O)[C@H](O)[C@H]1O)N=C(O)CCCCCCCCCCCCCCC

The same reaction in each source database:
- VMH GALSIDEter: D-galactosyl-N-acylsphingosine [cytosol] => D-galactosyl-N-acylsphingosine [endoplasmic reticulum]
- VMH GALSIDEtg: D-galactosyl-N-acylsphingosine [cytosol] => D-galactosyl-N-acylsphingosine [Golgi]
- VMH GALSIDEtl: D-galactosyl-N-acylsphingosine [cytosol] => D-galactosyl-N-acylsphingosine [lysosome]
- VMH GALSIDEtn: D-galactosyl-N-acylsphingosine [cytosol] => D-galactosyl-N-acylsphingosine [nucleus]
